PINLYP (Homo sapiens): relations recorded in Comparative Toxicogenomics Database
Pathway Commons computed the links between genes from records about chemicals. Many just mean that two genes share a chemical or a treatment in the cited papers.

PINLYP has its expression controlled by NOG [PMID 27188386].
PINLYP is affected by Lactic Acid [PMID 30851411]; N(alpha)-methyl-L-tryptophan [PMID 31054353]; aristolochic acid A [PMID 33212167]; bisphenol A [PMID 27685785]; dorsomorphin [PMID 27188386]; phenylmercury acetate [PMID 26272509, 27188386]; sunitinib [PMID 31533062]; temozolomide [PMID 31758290]; valproic acid [PMID 25979313, 28001369].